Curated chemical-gene interactions, Comparative Toxicogenomics Database
Organism: Phasianus colchicus

The compound results in increased expression of mRNA:
- CYP1A1 (PMID 22227438)

Compound: Hexachlorobenzene (MeSH D006581)
